Pathway figure: Development of small molecule extracellular signal-regulated kinases (ERKs) inhibitors for cancer therapy
Paper: Development of small molecule extracellular signal-regulated kinases (ERKs) inhibitors for cancer therapy. Xiaoli Pan, et al. Acta Pharm Sin B. 2022 May;12(5):2171-2192. PMC9136582, F1
Possible Homo sapiens genes, matched automatically to the figure's text: DLK1, TAOK1, TAOK2, ATF2, RHO, ELK1, GRB2, MEF2C

Caption: The MAPK cascades and the core RAS/ERK signaling pathway. Extracellular stimulus recruits the guanine nucleotide exchange factor SOS (Son of Sevenless) to induce RAS to release GDP and binds to a new GTP. Activated RAS promotes the dimerization and activation of the A-/B-/C-RAF, which further activates downstream signals MEK1/2. The kinase domain of activated MEK1/2 catalyzes the phosphorylation of tyrosine and threonine residues in the ERK1/2 activation segment to activate ERK1/2. Eventually activated ERK1/2 enters the cell nucleus to phosphorylate a series of transcription factors and modulate many critical aspects of cell physiology.
